Pathway figure: TGFB restoration by SMAD6 knockdown
Paper: SMAD6 Contributes to Patient Survival in Non–Small Cell Lung Cancer and Its Knockdown Reestablishes TGF-β Homeostasis in Lung Cancer Cells. Hyo-Sung Jeon, et al. Cancer Res. ;68(23):9686-9692. PMC3617041, F6
Candidate Homo sapiens genes, from OCR of the figure and alias matching: SMAD6, SMAD2, SMAD3

Caption: Model of TGF-β restoration by SMAD6 knockdown. A, down-regulation of TGF-β signal pathway by SMAD6 in lung cancer. B, TGF-β signal pathway reactivation on SMAD6 knockdown. JNK and SMAD2/3 were phosphorylated by TGF-β signal pathway, and apoptosis pathway was also activated by caspase-3 and PARP activation leading to the reduction of tumor burden observed in lung cancer patients.
